Ortholog: 26S proteasome regulatory subunit N11
KEGG ortholog K03030
Symbol: PSMD14, RPN11, POH1

## Pathways
- Proteasome (map03050)
- Alzheimer disease (map05010)
- Parkinson disease (map05012)
- Amyotrophic lateral sclerosis (map05014)
- Huntington disease (map05016)
- Spinocerebellar ataxia (map05017)
- Prion disease (map05020)
- Pathways of neurodegeneration - multiple diseases (map05022)
- Epstein-Barr virus infection (map05169)

## Functional classification
- KEGG Orthology (KO) > Brite Hierarchies > Protein families: metabolism > Peptidases and inhibitors
- KEGG Orthology (KO) > Brite Hierarchies > Protein families: genetic information processing > Ubiquitin system
- KEGG Orthology (KO) > Brite Hierarchies > Protein families: genetic information processing > Proteasome
- Peptidases and inhibitors > Metallo peptidases > Family M67
- Ubiquitin system > Deubiquitinating enzyme (DUB) > Ubiquitin-specific proteases (UBPs) > JAMM
- Proteasome > Eukaryotic proteasome > Regulatory particles > PA700 (19S proteasome) > non-ATPase subunits

## Genes in model organisms
- Homo sapiens (human): PSMD14
- Mus musculus (house mouse): Psmd14
- Drosophila melanogaster (fruit fly): Rpn11
- Caenorhabditis elegans (nematode): F37A4.5, rpn-11
- Saccharomyces cerevisiae (budding yeast): RPN11
- Arabidopsis thaliana (thale cress): AT5G23540
- Rattus norvegicus (rat): Psmd14
- Danio rerio (zebrafish): psmd14
- Schizosaccharomyces pombe (fission yeast): rpn11
- Oryza sativa japonica (Japanese rice): OsRPN11, 4338586, 4341987

## References
- Cooper EM et al. K63-specific deubiquitination by two JAMM/MPN+ complexes: BRISC-associated Brcc36 and proteasomal Poh1. EMBO J 28:621-31 (2009) doi:10.1038/emboj.2009.27
- Spataro V et al. Resistance to diverse drugs and ultraviolet light conferred by overexpression of a novel human 26 S proteasome subunit. J Biol Chem 272:30470-5 (1997) PMID:9374539
